# bifunctional dihydroflavonol 4-reductase/flavanone 4-reductase
KEGG ortholog K13082
Symbol: DFR
EC: 1.1.1.219, 1.1.1.234

Reactions catalysed
* cis-3,4-Leucopelargonidin + NADP+ <=> Dihydrokaempferol + NADPH + H+ (R03123)
* Leucocyanidin + NADP+ <=> Taxifolin + NADPH + H+ (R03636)
* Luteoforol + NADP+ <=> Eriodictyol + NADPH + H+ (R04901)
* Leucodelphinidin + NADP+ <=> Dihydromyricetin + NADPH + H+ (R05038)
* Naringenin + NADPH + H+ <=> Apiforol + NADP+ (R06610)
* 5-Deoxyleucopelargonidin + NADP+ <=> Garbanzol + NADPH + H+ (R07998)
* Fisetinidol-4beta-ol + NADP+ <=> Fustin + NADPH + H+ (R07999)

Pathways
* Flavonoid biosynthesis (map00941)
* Metabolic pathways (map01100)
* Biosynthesis of secondary metabolites (map01110)

Modules
* Flavonoid biosynthesis, naringenin => pelargonidin (M00138)

Functional classification
* Enzymes > 1. Oxidoreductases > 1.1  Acting on the CH-OH group of donors > 1.1.1  With NAD+ or NADP+ as acceptor > 1.1.1.219  dihydroflavonol 4-reductase
* Enzymes > 1. Oxidoreductases > 1.1  Acting on the CH-OH group of donors > 1.1.1  With NAD+ or NADP+ as acceptor > 1.1.1.234  flavanone 4-reductase

Genes in model organisms
* Arabidopsis thaliana (thale cress): DFR

Cross-references
* GO: 0045552 0047890

References
* Fischer TC et al. Molecular cloning, substrate specificity of the functionally expressed dihydroflavonol 4-reductases from Malus domestica and Pyrus communis cultivars and the consequences for flavonoid metabolism. Arch Biochem Biophys 412:223-30 (2003) doi:10.1016/S0003-9861(03)00013-4
